Data on one enzyme class from the literature (BRENDA) (part 2 of 8)
Reaction: UDP-3-O-[(3R)-3-hydroxymyristoyl]-N-acetyl-alpha-D-glucosamine + H2O = UDP-3-O-[(3R)-3-hydroxymyristoyl]-alpha-D-glucosamine + acetate

Hernick, M.; Fierke, C.A. Molecular recognition by Escherichia coli UDP-3-O-(R-3-hydroxymyristoyl)-N-acetylglucosamine deacetylase is modulated by bound metal ions (2006), Biochemistry, 45, 14573-14581.
Organisms: Escherichia coli
Natural substrates and products: UDP-3-O-((R)-3-hydroxymyristoyl)-N-acetylglucosamine + H2O -> UDP-3-O-((R)-3-hydroxymyristoyl)-D-glucosamine + acetate (committed step in the biosynthesis of lipid A)
Substrates and products: UDP-3-O-((R)-3-hydroxymyristoyl)-N-acetylglucosamine + H2O -> UDP-3-O-((R)-3-hydroxymyristoyl)-D-glucosamine + acetate
Inhibitors (-): the affinity of LpxC for both product and fatty acids is significantly influenced by changes in the number and identity of metal ions bound to the LpxC active site. Therefore, interactions with these metal ions are critical for molecular recognition of ligands by LpxC and may mimic similar contacts with active site inhibitors. These data indicate that the potency of LpxC inhibitors in vitro can be altered by assay conditions used in screening and/or development of LpxC inhibitors and that the metal ion status of LpxC in vivo will likely influence the effectiveness of LpxC inhibitors as antibiotics
Application: medicine (this enzyme catalyzes a committed step in the biosynthesis of lipid A, and for this reason, LpxC is a target for the development of antibiotics in the treatment of Gram-negative bacterial infections)

Hernick, M.; Fierke, C.A. Catalytic mechanism and molecular recognition of E. coli UDP-3-O-(R-3-hydroxymyristoyl)-N-acetylglucosamine deacetylase probed by mutagenesis (2006), Biochemistry, 45, 15240-15248.
Organisms: Escherichia coli
Natural substrates and products: catalyzes the second step in the biosynthesis of lipid A
Substrates and products: UDP-3-O-((R)-3-hydroxymyristoyl)-N-acetylglucosamine + H2O -> UDP-3-O-((R)-3-hydroxymyristoyl)-D-glucosamine + acetate
Metals and ions: Zn2+ (metal-dependent deacetylase)
KM: 0.00019 mM for UDP-3-O-((R)-3-hydroxymyristoyl)-N-acetylglucosamine (wild-type); 0.0005 mM for UDP-3-O-((R)-3-hydroxymyristoyl)-N-acetylglucosamine (F192A mutant); 0.0008 mM for UDP-3-O-((R)-3-hydroxymyristoyl)-N-acetylglucosamine (D197E mutant); 0.0008 mM for UDP-3-O-((R)-3-hydroxymyristoyl)-N-acetylglucosamine (K239A mutant); 0.0011 mM for UDP-3-O-((R)-3-hydroxymyristoyl)-N-acetylglucosamine (D197A mutant); 0.0013 mM for UDP-3-O-((R)-3-hydroxymyristoyl)-N-acetylglucosamine (H19A mutant); 0.0016 mM for UDP-3-O-((R)-3-hydroxymyristoyl)-N-acetylglucosamine (T191A mutant); 0.0024 mM for UDP-3-O-((R)-3-hydroxymyristoyl)-N-acetylglucosamine (H19Q mutant); 0.011 mM for UDP-3-O-((R)-3-hydroxymyristoyl)-N-acetylglucosamine (H19Y mutant)
kcat: 0.01 s-1 for UDP-3-O-((R)-3-hydroxymyristoyl)-N-acetylglucosamine (K239A mutant); 0.017 s-1 for UDP-3-O-((R)-3-hydroxymyristoyl)-N-acetylglucosamine (H19A mutant); 0.052 s-1 for UDP-3-O-((R)-3-hydroxymyristoyl)-N-acetylglucosamine (F192A mutant); 0.053 s-1 for UDP-3-O-((R)-3-hydroxymyristoyl)-N-acetylglucosamine (T191A mutant); 0.13 s-1 for UDP-3-O-((R)-3-hydroxymyristoyl)-N-acetylglucosamine (H19Q mutant); 0.25 s-1 for UDP-3-O-((R)-3-hydroxymyristoyl)-N-acetylglucosamine (H19Y mutant); 1.32 s-1 for UDP-3-O-((R)-3-hydroxymyristoyl)-N-acetylglucosamine (D197E mutant); 1.5 s-1 for UDP-3-O-((R)-3-hydroxymyristoyl)-N-acetylglucosamine (wild-type); 1.5 s-1 for UDP-3-O-((R)-3-hydroxymyristoyl)-N-acetylglucosamine (D197A mutant)
kcat/KM: 1.31 mM-1 s-1 for UDP-3-O-((R)-3-hydroxymyristoyl)-N-acetylglucosamine (H19A mutant, 575fold decrease); 12.5 mM-1 s-1 for UDP-3-O-((R)-3-hydroxymyristoyl)-N-acetylglucosamine (K239A mutant, 575fold decrease); 22.73 mM-1 s-1 for UDP-3-O-((R)-3-hydroxymyristoyl)-N-acetylglucosamine (H19Y mutant, 350fold decrease); 33.13 mM-1 s-1 for UDP-3-O-((R)-3-hydroxymyristoyl)-N-acetylglucosamine (K143A mutant, 700fold decrease); 54.17 mM-1 s-1 for UDP-3-O-((R)-3-hydroxymyristoyl)-N-acetylglucosamine (H19Q mutant, 135fold decrease); 104 mM-1 s-1 for UDP-3-O-((R)-3-hydroxymyristoyl)-N-acetylglucosamine (F192A mutant, 1200fold decrease); 1364 mM-1 s-1 for UDP-3-O-((R)-3-hydroxymyristoyl)-N-acetylglucosamine (D197A mutant, 5fold decrease); 1650 mM-1 s-1 for UDP-3-O-((R)-3-hydroxymyristoyl)-N-acetylglucosamine (D197E mutant, 5fold decrease); 7895 mM-1 s-1 for UDP-3-O-((R)-3-hydroxymyristoyl)-N-acetylglucosamine (wild-type)
Variants: D197A (site-directed mutagenesis); D197E (site-directed mutagenesis); F192A (site-directed mutagenesis); H19A (site-directed mutagenesis); H19Q (site-directed mutagenesis); H19Y (site-directed mutagenesis); K143A (site-directed mutagenesis); K239A (site-directed mutagenesis); N162A (site-directed mutagenesis); T191A (site-directed mutagenesis)
pH optimum: affinity of EcLpxC for the product (myrUDP-GlcNH2) is determined as a function of pH to ascertain whether there are ionizations important for binding affinity. For wild-type LpxC, the KD product value increases at both low and high pH in a log-linear fashion, indicating that two ionizations affect binding affinity; 7.5 (assay at)
Temperature optimum: 30 °C (assay at)
Application: drug development (LpxC is a target for the development of antimicrobial agents in the treatment of Gram negative infections)

Gennadios, H.A.; Whittington, D.A.; Li, X.; Fierke, C.A.; Christianson, D.W. Mechanistic inferences from the binding of ligands to LpxC, a metal-dependent deacetylase (2006), Biochemistry, 45, 7940-7948.
Organisms: Aquifex aeolicus
Metals and ions: Zn2+ (the native state of this metallohydrolase may contain a pentacoordinate zinc ion)
Inhibitors (-): 1,5-anhydro-2-deoxy-2-[2-(hydroxyamino)-2-oxoethyl]-3-O-tetradecanoyl-D-glucitol (the X-ray crystal structure of LpxC complexed with TU-514 allows for a detailed examination of the coordination geometry of the catalytic zinc ion and other enzyme-inhibitor interactions in the active site. The hydroxamate group of TU-514 forms a bidentate chelate complex with the zinc ion and makes hydrogen bond interactions with conserved active site residues E78, H265, and T191. The inhibitor C-4 hydroxyl group makes direct hydrogen bond interactions with E197 and H58. Finally, the C-3 myristate moiety of the inhibitor binds in the hydrophobic tunnel of the active site)
Crystal structure: 2.7 A resolution X-ray crystal structure of LpxC complexed with the substrate analogue inhibitor, 1,5-anhydro-2-C-(carboxymethyl-N-hydroxamide)-2-deoxy-3-O-myristoyl-D-glucitol, and the 2.0 A resolution structure of LpxC complexed with imidazole. The X-ray crystal structure of LpxC complexed with 1,5-anhydro-2-C-(carboxymethyl-N-hydroxamide)-2-deoxy-3-O-myristoyl-D-glucitol allows for a detailed examination of the coordination geometry of the catalytic zinc ion and other enzyme-inhibitor interactions in the active site. The hydroxamate group of 1,5-anhydro-2-C-(carboxymethyl-N-hydroxamide)-2-deoxy-3-O-myristoyl-D-glucitol forms a bidentate chelate complex with the zinc ion and makes hydrogen bond interactions with conserved active site residues E78, H265, and T191. The inhibitor C-4 hydroxyl group makes direct hydrogen bond interactions with E197 and H58. Finally, the C-3 myristate moiety of the inhibitor binds in the hydrophobic tunnel of the active site

Barb, A.W.; Leavy, T.M.; Robins, L.I.; Guan, Z.; Six, D.A.; Zhou, P.; Hangauer, M.J.; Bertozzi, C.R.; Raetz, C.R. Uridine-based inhibitors as new leads for antibiotics targeting Escherichia coli LpxC (2009), Biochemistry, 48, 3068-3077.
Organisms: Escherichia coli, Helicobacter pylori, Rhizobium leguminosarum
Substrates and products: UDP-3-O-((R)-3-hydroxymyristoyl)-N-acetylglucosamine + H2O -> UDP-3-O-((R)-3-hydroxymyristoyl)-D-glucosamine + acetate [Escherichia coli]
Inhibitors (-): (R)-3-(5,8-dihydronaphthalen-2-yl)-N-hydroxy-2-(naphthalene-2-sulfonamido)propanamide [Escherichia coli]; (S)-N-(1-(2-(3,4-dimethoxy-5-propylphenyl)-4,5-dihydrooxazol-4-yl)vinyl)hydroxylamine [Escherichia coli]; 2,3-dihydroxy-benzaldehyde O-[5-(2,4-dioxo-3,4-dihydro-2H-pyrimidin-1-yl)-3,4-dihydroxy-tetrahydro-furan-2-ylmethyl]-oxime (weak inhibitor) [Escherichia coli]; 2,4-dihydroxy-benzaldehyde O-[5-(2,4-dioxo-3,4-dihydro-2H-pyrimidin-1-yl)-3,4-dihydroxy-tetrahydro-furan-2-ylmethyl]-oxime [Escherichia coli]; 3,4,5-trihydroxy-benzaldehyde O-[5-(2,4-dioxo-3,4-dihydro-2H-pyrimidin-1-yl)-3,4-dihydroxy-tetrahydro-furan-2-ylmethyl]-oxime (weak inhibitor, contains a 5 position hydroxyl and exhibits greatly reduced inhibitory potency) [Escherichia coli]; 3,4-dihydroxy-benzaldehyde O-[5-(2,4-dioxo-3,4-dihydro-2H-pyrimidin-1-yl)-3,4-dihydroxy-tetrahydro-furan-2-ylmethyl]-oxime (50 microM, 49% inhibition) [Rhizobium leguminosarum]; 5'-O-[(E)-(2,3,4-trihydroxybenzylidene)amino]uridine (50 microM, 80% inhibition, pH-dependent, two-step, covalent inhibitor. 2,3,4-trihydroxybenzaldehyde O-((2R,3R,4S,5R)-5-(2,4-dioxo-3,4-dihydropyrimidin-1(2H)-yl)-3,4-dihydroxytetrahydrofuran-2-yl)methyl oxime represents a new class of LpxC inhibitors that exploit the uridine binding site to form a covalent complex. While not antibiotic, it may provide a new scaffold for extension of existing LpxC-inhibiting antibiotics to target the UDP binding pocket) [Escherichia coli]; 5'-O-[(E)-(2,3,4-trihydroxybenzylidene)amino]uridine (50 microM, 21% inhibition, pH-dependent, two-step, covalent inhibitor. 2,3,4-trihydroxybenzaldehyde O-((2R,3R,4S,5R)-5-(2,4-dioxo-3,4-dihydropyrimidin-1(2H)-yl)-3,4-dihydroxytetrahydrofuran-2-yl)methyl oxime represents a new class of LpxC inhibitors that exploit the uridine binding site to form a covalent complex. While not antibiotic, it may provide a new scaffold for extension of existing LpxC-inhibiting antibiotics to target the UDP binding pocket) [Helicobacter pylori]; 5'-O-[(E)-(3,4-dihydroxybenzylidene)amino]uridine (50 microM, 60% inhibition, inhibitor as potent as (E)-2,3,4-trihydroxybenzaldehyde O-((2R,3R,4S,5R)-5-(2,4-dioxo-3,4-dihydropyrimidin-1(2H)-yl)-3,4-dihydroxytetrahydrofuran-2-yl)methyl oxime) [Escherichia coli]; 5'-O-[(E)-(3,4-dihydroxybenzylidene)amino]uridine (50 microM, 41% inhibition) [Helicobacter pylori]; dithiothreitol, glutathione and the C207A mutant prevent the formation of a covalent complex by (E)-2,3,4-trihydroxybenzaldehyde O-((2R,3R,4S,5R)-5-(2,4-dioxo-3,4-dihydropyrimidin-1(2H)-yl)-3,4-dihydroxytetrahydrofuran-2-yl)methyl oxime; no inhibitory effect by 2,4-dihydroxy-benzaldehyde O-[5-(2,4-dioxo-3,4-dihydro-2H-pyrimidin-1-yl)-3,4-dihydroxy-tetrahydro-furan-2-ylmethyl]-oxime, 3,4-dimethoxy-benzaldehyde O-[5-(2,4-dioxo-3,4-dihydro-2H-pyrimidin-1-yl)-3,4-dihydroxy-tetrahydro-furan-2-ylmethyl]-oxime, and 2,3,4-trimethoxy-benzaldehyde O-[5-(2,4-dioxo-3,4-dihydro-2H-pyrimidin-1-yl)-3,4-dihydroxy-tetrahydro-furan-2-ylmethyl]-oxime [Escherichia coli]; N-(((2R,3R,4S,5R)-5-(2,4-dioxo-3,4-dihydropyrimidin-1(2H)-yl)-3,4-dihydroxytetrahydrofuran-2-yl)methyl)-2-((Z)-2,3,4-trihydroxybenzylideneaminooxy)acetamide [Escherichia coli]; N-((2S,3R)-3-hydroxy-1-(hydroxyamino)-1-oxobutan-2-yl)-4-((4-(morpholinomethyl)phenyl)ethynyl)benzamide [Escherichia coli]
Ki: 0.054 mM for 5'-O-[(E)-(2,3,4-trihydroxybenzylidene)amino]uridine [Escherichia coli]
IC50: for 2,4-dihydroxy-benzaldehyde O-[5-(2,4-dioxo-3,4-dihydro-2H-pyrimidin-1-yl)-3,4-dihydroxy-tetrahydro-furan-2-ylmethyl]-oxime (above 500 microM) [Escherichia coli]; for 2,3-dihydroxy-benzaldehyde O-[5-(2,4-dioxo-3,4-dihydro-2H-pyrimidin-1-yl)-3,4-dihydroxy-tetrahydro-furan-2-ylmethyl]-oxime (above 500 microM) [Escherichia coli]; for 3,4,5-trihydroxy-benzaldehyde O-[5-(2,4-dioxo-3,4-dihydro-2H-pyrimidin-1-yl)-3,4-dihydroxy-tetrahydro-furan-2-ylmethyl]-oxime (above 500 microM) [Escherichia coli]; 0.027 mM for 5'-O-[(E)-(2,3,4-trihydroxybenzylidene)amino]uridine [Escherichia coli]; 0.03 mM for 3,4-dihydroxy-benzaldehyde O-[5-(2,4-dioxo-3,4-dihydro-2H-pyrimidin-1-yl)-3,4-dihydroxy-tetrahydro-furan-2-ylmethyl]-oxime [Escherichia coli]; 0.12 mM for N-(((2R,3R,4S,5R)-5-(2,4-dioxo-3,4-dihydropyrimidin-1(2H)-yl)-3,4-dihydroxytetrahydrofuran-2-yl)methyl)-2-((Z)-2,3,4-trihydroxybenzylideneaminooxy)acetamide [Escherichia coli]
Variants: C125A (as sensitive to 2,3,4-trihydroxybenzaldehyde O-((2R,3R,4S,5R)-5-(2,4-dioxo-3,4-dihydropyrimidin-1(2H)-yl)-3,4-dihydroxytetrahydrofuran-2-yl)methyl oxime as the wild-type enzyme) [Escherichia coli]; C207A (much less sensitive to 2,3,4-trihydroxybenzaldehyde O-((2R,3R,4S,5R)-5-(2,4-dioxo-3,4-dihydropyrimidin-1(2H)-yl)-3,4-dihydroxytetrahydrofuran-2-yl)methyl oxime inhibition, suggesting that Cys-207 is necessary to form the E-I complex) [Escherichia coli]; C214N (as sensitive to 2,3,4-trihydroxybenzaldehyde O-((2R,3R,4S,5R)-5-(2,4-dioxo-3,4-dihydropyrimidin-1(2H)-yl)-3,4-dihydroxytetrahydrofuran-2-yl)methyl oxime as the wild-type enzyme) [Escherichia coli]; C250A (as sensitive to 2,3,4-trihydroxybenzaldehyde O-((2R,3R,4S,5R)-5-(2,4-dioxo-3,4-dihydropyrimidin-1(2H)-yl)-3,4-dihydroxytetrahydrofuran-2-yl)methyl oxime as the wild-type enzyme) [Escherichia coli]; C63S (as sensitive to 2,3,4-trihydroxybenzaldehyde O-((2R,3R,4S,5R)-5-(2,4-dioxo-3,4-dihydropyrimidin-1(2H)-yl)-3,4-dihydroxytetrahydrofuran-2-yl)methyl oxime as the wild-type enzyme) [Escherichia coli]; C65A (as sensitive to 2,3,4-trihydroxybenzaldehyde O-((2R,3R,4S,5R)-5-(2,4-dioxo-3,4-dihydropyrimidin-1(2H)-yl)-3,4-dihydroxytetrahydrofuran-2-yl)methyl oxime as the wild-type enzyme) [Escherichia coli]; Q202W/G210S (mutant loses the time-dependence of N-((2S,3R)-3-hydroxy-1-(hydroxyamino)-1-oxobutan-2-yl)-4-((4-(morpholinomethyl)phenyl)ethynyl)benzamide inhibition. Still sensitive to inhibition by 2,3,4-trihydroxybenzaldehyde O-((2R,3R,4S,5R)-5-(2,4-dioxo-3,4-dihydropyrimidin-1(2H)-yl)-3,4-dihydroxytetrahydrofuran-2-yl)methyl oxime in a time-dependent manner) [Escherichia coli]
pH optimum: 7.4 (assay at) [Escherichia coli]
Temperature optimum: 30 °C (assay at) [Escherichia coli]

Kadam, R.U.; Roy, N. Cluster analysis and two-dimensional quantitative structure-activity relationship (2D-QSAR) of Pseudomonas aeruginosa deacetylase LpxC inhibitors (2006), Bioorg. Med. Chem. Lett., 16, 5136-5143.
Organisms: Pseudomonas aeruginosa
Inhibitors (-): 2-(1-butyl-1H-indazol-3-yl)-N-hydroxy-4,5-dihydrooxazole-4-carboxamide; 2-(2-butyl-2H-indazol-3-yl)-N-hydroxy-4,5-dihydrooxazole-4-carboxamide; 2-(3-allyl-5-fluoro-4-methoxy-2-methylphenyl)-N-hydroxy-4,5-dihydrooxazole-4-carboxamide; 2-(3-bromo-4-fluorophenyl)-N-hydroxy-4,5-dihydrooxazole-4-carboxamide; 2-(3-bromo-5-fluoro-4-methoxyphenyl)-N-hydroxy-4,5-dihydrooxazole-4-carboxamide; 2-(3-chloro-4-(trifluoromethoxy)phenyl)-N-hydroxy-4,5-dihydrooxazole-4-carboxamide; 2-(3-chloro-5-fluoro-1H-indol-2-yl)-N-hydroxy-4,5-dihydrooxazole-4-carboxamide; 2-(3-ethoxy-4-fluorophenyl)-N-hydroxy-4,5-dihydrooxazole-4-carboxamide; 2-(3-fluoro-4-(3-(trifluoromethyl)benzyloxy)phenyl)-N-hydroxy-4,5-dihydrooxazole-4-carboxamide; 2-(3-fluoro-5-(trifluoromethyl)phenyl)-N-hydroxy-4,5-dihydrooxazole-4-carboxamide; 2-(4-(3-fluorobenzyloxy)-3-(trifluoromethoxy)phenyl)-N-hydroxy-4,5-dihydrooxazole-4-carboxamide; 2-(4-(allyloxy)-3-(trifluoromethyl)phenyl)-N-hydroxy-4,5-dihydrooxazole-4-carboxamide; 2-(4-(but-3-enyloxy)-3-(trifluoromethoxy)phenyl)-N-hydroxy-4,5-dihydrooxazole-4-carboxamide; 2-(4-(but-3-enyloxy)phenyl)-N-hydroxy-4,5-dihydrooxazole-4-carboxamide; 2-(4-(but-3-enyloxy)phenyl)-N-hydroxy-4,5-dihydrothiazole-4-carboxamide; 2-(4-(dimethylamino)phenyl)-N-hydroxy-4,5-dihydrooxazole-4-carboxamide; 2-(4-(heptyloxy)phenyl)-N-hydroxy-4,5-dihydrooxazole-4-carboxamide; 2-(4-acetamidophenyl)-N-hydroxy-4,5-dihydrooxazole-4-carboxamide; 2-(4-acetylphenyl)-N-hydroxy-4,5-dihydrooxazole-4-carboxamide; 2-(4-butylphenyl)-N-hydroxy-4,5-dihydrooxazole-4-carboxamide; 2-(4-fluoro-3-(trifluoromethyl)phenyl)-N-hydroxy-4,5-dihydrooxazole-4-carboxamide; 2-(4-fluoro-3-methylphenyl)-N-hydroxy-4,5-dihydrooxazole-4-carboxamide; 2-(4-fluoro-3-propylphenyl)-N-hydroxy-4,5-dihydrooxazole-4-carboxamide; 2-(4-fluorophenyl)-N-hydroxy-4,5-dihydrooxazole-4-carboxamide; 3-ethoxy-4-fluoro-N-(3-hydroxy-1-(hydroxyamino)-1-oxopropan-2-yl)benzamide; 4-(allyloxy)-N-(3-hydroxy-1-(hydroxyamino)-1-oxopropan-2-yl)-3-(trifluoromethoxy)benzamide; 4-(but-3-enyloxy)-N-(3-hydroxy-1-(hydroxyamino)-1-oxopropan-2-yl)benzamide; 4-fluoro-N-(3-hydroxy-1-(hydroxyamino)-1-oxopropan-2-yl)benzamide; N-(3-hydroxy-1-(hydroxyamino)-1-oxopropan-2-yl)-1H-indazole-3-carboxamide; N-(3-hydroxy-1-(hydroxyamino)-1-oxopropan-2-yl)-4-(trifluoromethoxy)benzamide; N-(3-hydroxy-1-(hydroxyamino)-1-oxopropan-2-yl)-4-methoxy-3-propyl-5-(trifluoromethoxy)benzamide; N-(3-hydroxy-1-(hydroxyamino)-1-oxopropan-2-yl)-4-methylbenzamide; N-hydroxy-2-(1-phenyl-5-(trifluoromethyl)-1H-pyrazol-4-yl)-4,5-dihydrooxazole-4-carboxamide; N-hydroxy-2-(1H-indazol-3-yl)-4,5-dihydrooxazole-4-carboxamide; N-hydroxy-2-(2-(trifluoromethoxy)phenyl)-4,5-dihydrooxazole-4-carboxamide; N-hydroxy-2-(3-(trifluoromethoxy)phenyl)-4,5-dihydrooxazole-4-carboxamide; N-hydroxy-2-(3-(trifluoromethyl)phenyl)-4,5-dihydrooxazole-4-carboxamide; N-hydroxy-2-(4'-propylbiphenyl-4-yl)-4,5-dihydrooxazole-4-carboxamide; N-hydroxy-2-(4-((3-nitrophenoxy)methyl)phenyl)-4,5-dihydrooxazole-4-carboxamide; N-hydroxy-2-(4-(3-nitrobenzyloxy)phenyl)-4,5-dihydrooxazole-4-carboxamide; N-hydroxy-2-(4-(trifluoromethoxy)phenyl)-4,5-dihydrooxazole-4-carboxamide; N-hydroxy-2-(4-(trifluoromethyl)phenyl)-4,5-dihydrooxazole-4-carboxamide; N-hydroxy-2-(4-hydroxyphenyl)-4,5-dihydrooxazole-4-carboxamide; N-hydroxy-2-(4-methoxy-3-(trifluoromethoxy)phenyl)-4,5-dihydrooxazole-4-carboxamide; N-hydroxy-2-(4-methoxy-3-propyl-5-(trifluoromethoxy)phenyl)-4,5-dihydrooxazole-4-carboxamide; N-hydroxy-2-(4-methoxy-3-propyl-5-(trifluoromethoxy)phenyl)-4,5-dihydrothiazole-4-carboxamide; N-hydroxy-2-(5-methyl-1-phenyl-1H-pyrazol-4-yl)-4,5-dihydrooxazole-4-carboxamide; N-hydroxy-2-(5-methyl-1-phenyl-1H-pyrazol-4-yl)-4,5-dihydrothiazole-4-carboxamide; N-hydroxy-2-(6-(trifluoromethyl)pyridin-3-yl)-4,5-dihydrooxazole-4-carboxamide; N-hydroxy-2-p-tolyl-4,5-dihydrooxazole-4-carboxamide; N-hydroxy-2-p-tolyl-4,5-dihydrothiazole-4-carboxamide
Application: drug development (enzyme is an attractive target against Pseudomonas infection)

Kadam, R.U.; Chavan, A.; Roy, N. Pharmacophoric features of Pseudomonas aeruginosa deacetylase LpxC inhibitors: an electronic and structural analysis (2007), Bioorg. Med. Chem. Lett., 17, 861-868.
Organisms: Pseudomonas aeruginosa
Inhibitors (-): 2-(1-butyl-1H-indazol-3-yl)-N-hydroxy-4,5-dihydrooxazole-4-carboxamide; 2-(2-butyl-2H-indazol-3-yl)-N-hydroxy-4,5-dihydrooxazole-4-carboxamide; 2-(4-(but-3-enyloxy)phenyl)-N-hydroxy-4,5-dihydrooxazole-4-carboxamide; 2-(4-(but-3-enyloxy)phenyl)-N-hydroxy-4,5-dihydrothiazole-4-carboxamide; 2-(4-(dimethylamino)phenyl)-N-hydroxy-4,5-dihydrooxazole-4-carboxamide; 2-(4-butylphenyl)-N-hydroxy-4,5-dihydrooxazole-4-carboxamide; 2-(4-fluoro-3-propylphenyl)-N-hydroxy-4,5-dihydrooxazole-4-carboxamide; 2-(4-fluorophenyl)-N-hydroxy-4,5-dihydrooxazole-4-carboxamide; 4-(but-3-enyloxy)-N-(3-hydroxy-1-(hydroxyamino)-1-oxopropan-2-yl)benzamide; N-(3-hydroxy-1-(hydroxyamino)-1-oxopropan-2-yl)-1H-indazole-3-carboxamide; N-hydroxy-2-(1H-indazol-3-yl)-4,5-dihydrooxazole-4-carboxamide; N-hydroxy-2-(3-(trifluoromethoxy)phenyl)-4,5-dihydrooxazole-4-carboxamide; N-hydroxy-2-(3-(trifluoromethyl)phenyl)-4,5-dihydrooxazole-4-carboxamide; N-hydroxy-2-(4'-propylbiphenyl-4-yl)-4,5-dihydrooxazole-4-carboxamide; N-hydroxy-2-(4-(trifluoromethoxy)phenyl)-4,5-dihydrooxazole-4-carboxamide; N-hydroxy-2-(4-hydroxyphenyl)-4,5-dihydrooxazole-4-carboxamide; N-hydroxy-2-(4-methoxy-3-propyl-5-(trifluoromethoxy)phenyl)-4,5-dihydrooxazole-4-carboxamide; N-hydroxy-2-(4-methoxy-3-propyl-5-(trifluoromethoxy)phenyl)-4,5-dihydrothiazole-4-carboxamide; N-hydroxy-2-p-tolyl-4,5-dihydrooxazole-4-carboxamide; N-hydroxy-2-p-tolyl-4,5-dihydrothiazole-4-carboxamide

Shin, H.; Gennadios, H.A.; Whittington, D.A.; Christianson, D.W. Amphipathic benzoic acid derivatives: synthesis and binding in the hydrophobic tunnel of the zinc deacetylase LpxC (2007), Bioorg. Med. Chem., 15, 2617-2623.
Organisms: Aquifex aeolicus
Metals and ions: Zn2+ (dependent, catalytic zinc ion)
Variants: C193A/DELTAD284-L294 (variant of LpxC)
Crystal structure: crystal structure of the LpxC-3-(heptyloxy)benzoate complex
Cloning: C193A/DELTAD284-L294 variant of LpxC overexpressed in Escherichia coli
Purification: C193A/DELTAD284-L294 variant of LpxC

Kadam, R.U.; Garg, D.; Roy, N. Selective mapping of chemical space for Pseudomonas aeruginosa deacetylase LpxC inhibitory potential (2008), Chem. Biol. Drug Des., 71, 45-56.
Organisms: Pseudomonas aeruginosa
Substrates and products: UDP-3-O-((R)-3-hydroxymyristoyl)-N-acetylglucosamine + H2O -> UDP-3-O-((R)-3-hydroxymyristoyl)-D-glucosamine + acetate
Inhibitors (-): (R)-(hydroxyamino)((R)-2-(4-methoxy-3-propyl-5-(trifluoromethoxy)phenyl)-4,5-dihydrothiazol-4-yl)methanol; (R)-2-(1-butyl-1H-indazol-3-yl)-N-hydroxy-4,5-dihydrooxazole-4-carboxamide; (R)-2-(2-butyl-2H-indazol-3-yl)-N-hydroxy-4,5-dihydrooxazole-4-carboxamide; (R)-2-(3-ethoxy-4-fluorophenyl)-N-hydroxy-4,5-dihydrooxazole-4-carboxamide; (R)-2-(4-(3-fluorobenzyloxy)-3-(trifluoromethoxy)phenyl)-N-hydroxy-4,5-dihydrooxazole-4-carboxamide; (R)-2-(4-(allyloxy)-3-(trifluoromethyl)phenyl)-N-hydroxy-4,5-dihydrooxazole-4-carboxamide; (R)-2-(4-(dimethylamino)phenyl)-N-hydroxy-4,5-dihydrooxazole-4-carboxamide; (R)-2-(4-fluoro-3-(trifluoromethyl)phenyl)-N-hydroxy-4,5-dihydrooxazole-4-carboxamide; (R)-2-(4-fluoro-3-methylphenyl)-N-hydroxy-4,5-dihydrooxazole-4-carboxamide; (R)-N-(3-hydroxy-1-(hydroxyamino)-1-oxopropan-2-yl)-1H-indazole-3-carboxamide; (R)-N-(3-hydroxy-1-(hydroxyamino)-1-oxopropan-2-yl)-4-methoxy-3-propyl-5-(trifluoromethoxy)benzamide; (R)-N-hydroxy-2-(1H-indazol-3-yl)-4,5-dihydrooxazole-4-carboxamide; (R)-N-hydroxy-2-(4-((3-nitrophenoxy)methyl)phenyl)-4,5-dihydrooxazole-4-carboxamide; (R)-N-hydroxy-2-(4-(3-nitrobenzyloxy)phenyl)-4,5-dihydrooxazole-4-carboxamide; (R)-N-hydroxy-2-(4-hydroxyphenyl)-4,5-dihydrooxazole-4-carboxamide; (R)-N-hydroxy-2-(4-methoxy-3-(trifluoromethoxy)phenyl)-4,5-dihydrooxazole-4-carboxamide; (R)-N-hydroxy-2-(4-methoxy-3-propyl-5-(trifluoromethoxy)phenyl)-4,5-dihydrooxazole-4-carboxamide; (R)-N-hydroxy-2-p-tolyl-4,5-dihydrothiazole-4-carboxamide
IC50: for (R)-N-hydroxy-2-(4-hydroxyphenyl)-4,5-dihydrooxazole-4-carboxamide (above 30 microM); for (R)-N-(3-hydroxy-1-(hydroxyamino)-1-oxopropan-2-yl)-4-methoxy-3-propyl-5-(trifluoromethoxy)benzamide (above 50 microM); 0.00016 mM for (R)-N-hydroxy-2-(4-methoxy-3-(trifluoromethoxy)phenyl)-4,5-dihydrooxazole-4-carboxamide; 0.00025 mM for (R)-2-(4-(3-fluorobenzyloxy)-3-(trifluoromethoxy)phenyl)-N-hydroxy-4,5-dihydrooxazole-4-carboxamide; 0.0005 mM for (R)-N-hydroxy-2-(4-methoxy-3-propyl-5-(trifluoromethoxy)phenyl)-4,5-dihydrooxazole-4-carboxamide; 0.00056 mM for (R)-N-hydroxy-2-(4-((3-nitrophenoxy)methyl)phenyl)-4,5-dihydrooxazole-4-carboxamide; 0.001 mM for (R)-2-(3-ethoxy-4-fluorophenyl)-N-hydroxy-4,5-dihydrooxazole-4-carboxamide; 0.001 mM for (R)-N-hydroxy-2-(4-(3-nitrobenzyloxy)phenyl)-4,5-dihydrooxazole-4-carboxamide; 0.0012 mM for (R)-2-(4-fluoro-3-methylphenyl)-N-hydroxy-4,5-dihydrooxazole-4-carboxamide; 0.0022 mM for (R)-2-(4-(allyloxy)-3-(trifluoromethyl)phenyl)-N-hydroxy-4,5-dihydrooxazole-4-carboxamide; 0.0049 mM for (R)-2-(4-(dimethylamino)phenyl)-N-hydroxy-4,5-dihydrooxazole-4-carboxamide; 0.0055 mM for (R)-N-hydroxy-2-(1H-indazol-3-yl)-4,5-dihydrooxazole-4-carboxamide; 0.01 mM for (R)-2-(1-butyl-1H-indazol-3-yl)-N-hydroxy-4,5-dihydrooxazole-4-carboxamide; 0.012 mM for (R)-2-(2-butyl-2H-indazol-3-yl)-N-hydroxy-4,5-dihydrooxazole-4-carboxamide; 0.013 mM for (R)-N-(3-hydroxy-1-(hydroxyamino)-1-oxopropan-2-yl)-1H-indazole-3-carboxamide; 0.0178 mM for (R)-(hydroxyamino)((R)-2-(4-methoxy-3-propyl-5-(trifluoromethoxy)phenyl)-4,5-dihydrothiazol-4-yl)methanol; 0.025 mM for (R)-2-(4-fluoro-3-(trifluoromethyl)phenyl)-N-hydroxy-4,5-dihydrooxazole-4-carboxamide; 0.0385 mM for (R)-N-hydroxy-2-p-tolyl-4,5-dihydrothiazole-4-carboxamide
Application: drug development (target for development of anti-infective drugs against gram-negative bacteria)

Pirrung, M.C.; Tumey, L.N.; McClerren, A.L.; Raetz, C.R. High-throughput catch-and-release synthesis of oxazoline hydroxamates. Structure-activity relationships in novel inhibitors of Escherichia coli LpxC: in vitro enzyme inhibition and antibacterial properties (2003), J. Am. Chem. Soc., 125, 1575-1586.
Organisms: Escherichia coli
Natural substrates and products: catalyses the second step of lipid A biosynthesis in Gram-negative bacteria
Substrates and products: UDP-3-O-((R)-3-hydroxymyristoyl)-N-acetylglucosamine + H2O -> UDP-3-O-((R)-3-hydroxymyristoyl)-D-glucosamine + acetate
Metals and ions: Zn2+ (zinc amidase)
Inhibitors (-): (4R)-N-hydroxy-2-tricyclo[3.3.1.1-3,7]dec-1-yl-4,5-dihydro-1,3-oxazole-4-carboxamide (1 microg/ml, high inhibitory activity); (R)-2-(2-bromophenyl)-N-hydroxy-4,5-dihydrooxazole-4-carboxamide (1 microg/ml, nearly complete loss of activity); (R)-2-(3,4-dichlorophenyl)-N-hydroxy-4,5-dihydrooxazole-4-carboxamide (1 microg/ml, exellent biological activity); (R)-2-(3,4-difluorophenyl)-N-hydroxy-4,5-dihydrooxazole-4-carboxamide (1 microg/ml, exellent biological activity); (R)-2-(3,4-dimethoxy-5-propylphenyl)-N-hydroxy-4,5-dihydrooxazole-4-carboxamide (1 microg/ml); (R)-2-(3,5-dichlorophenyl)-N-hydroxy-4,5-dihydrooxazole-4-carboxamide (1 microg/ml, moderate activity); (R)-2-(3,5-difluoro-4-methoxyphenyl)-N-hydroxy-4,5-dihydrooxazole-4-carboxamide (1 microg/ml, good activity); (R)-2-(3,5-difluorophenyl)-N-hydroxy-4,5-dihydrooxazole-4-carboxamide (1 microg/ml, moderate activity); (R)-2-(3,5-dimethoxyphenyl)-N-hydroxy-4,5-dihydrooxazole-4-carboxamide (1 microg/ml, 67% inhibition); (R)-2-(3-(dichloromethyl)phenyl)-N-hydroxy-4,5-dihydrooxazole-4-carboxamide (1 microg/ml); (R)-2-(3-bromo-4-fluorophenyl)-N-hydroxy-4,5-dihydrooxazole-4-carboxamide (1 microg/ml, exellent biological activity); (R)-2-(3-chloro-4-fluorophenyl)-N-hydroxy-4,5-dihydrooxazole-4-carboxamide (1 microg/ml, exellent biological activity); (R)-2-(3-cyanophenyl)-N-hydroxy-4,5-dihydrooxazole-4-carboxamide (1 microg/ml); (R)-2-(3-fluoro-4-(trifluoromethyl)phenyl)-N-hydroxy-4,5-dihydrooxazole-4-carboxamide (1 microg/ml, slight lower inhibitory activity than (R)-2-(4-fluoro-3-(trifluoromethyl)phenyl)-N-hydroxy-4,5-dihydrooxazole-4-carboxamide); (R)-2-(3-fluoro-5-(trifluoromethyl)phenyl)-N-hydroxy-4,5-dihydrooxazole-4-carboxamide (1 microg/ml, good activity); (R)-2-(4-(hexyloxy)phenyl)-N-hydroxy-4,5-dihydrooxazole-4-carboxamide (1 microg/ml, 86% inhibition); (R)-2-(4-(hydroxycarbamoyl)-4,5-dihydrooxazol-2-yl)benzyl benzoate (1 microg/ml, nearly complete loss of activity); (R)-2-(4-chloro-3-nitrophenyl)-N-hydroxy-4,5-dihydrooxazole-4-carboxamide (1 microg/ml); (R)-2-(4-fluoro-3-(trifluoromethyl)phenyl)-N-hydroxy-4,5-dihydrooxazole-4-carboxamide (1 microg/ml, most potent compound); (R)-2-(4-fluoro-3-nitrophenyl)-N-hydroxy-4,5-dihydrooxazole-4-carboxamide (1 microg/ml); (R)-2-(4-tert-butylphenyl)-N-hydroxy-4,5-dihydrooxazole-4-carboxamide (1 microg/ml, 58% inhibition); (R)-2-(biphenyl-4-yl)-N-hydroxy-4,5-dihydrooxazole-4-carboxamide (1 microg/ml, 69% inhibition); (R)-2-decyl-N-hydroxy-4,5-dihydrooxazole-4-carboxamide (1 microg/ml, high inhibitory activity); (R)-N-hydroxy-2-(2,3,5-trifluoro-4-methoxyphenyl)-4,5-dihydrooxazole-4-carboxamide (1 microg/ml, good activity); (R)-N-hydroxy-2-(2-methylprop-1-enyl)-4,5-dihydrooxazole-4-carboxamide (1 microg/ml, moderate activity); (R)-N-hydroxy-2-(3,4,5-triethoxyphenyl)-4,5-dihydrooxazole-4-carboxamide (1 microg/ml, 72% inhibition); (R)-N-hydroxy-2-(3-(trifluoromethoxy)phenyl)-4,5-dihydrooxazole-4-carboxamide (1 microg/ml, exellent inhibitory activity); (R)-N-hydroxy-2-(3-methoxyphenyl)-4,5-dihydrooxazole-4-carboxamide (1 microg/ml, 44% inhibition); (R)-N-hydroxy-2-(4-(trifluoromethoxy)phenyl)-4,5-dihydrooxazole-4-carboxamide (1 microg/ml); (R)-N-hydroxy-2-(4-methoxy-3,5-dimethylphenyl)-4,5-dihydrooxazole-4-carboxamide (1 microg/ml, 71% inhibition); (R)-N-hydroxy-2-(4-methoxy-3-nitrophenyl)-4,5-dihydrooxazole-4-carboxamide (1 microg/ml); (R)-N-hydroxy-2-(4-methoxyphenyl)-4,5-dihydrooxazole-4-carboxamide (1 microg/ml); (R)-N-hydroxy-2-(4-methyl-3-nitrophenyl)-4,5-dihydrooxazole-4-carboxamide (1 microg/ml); (R)-N-hydroxy-2-(4-nitrophenyl)-4,5-dihydrooxazole-4-carboxamide (1 microg/ml); (R,E)-2-(2-chlorostyryl)-N-hydroxy-4,5-dihydrooxazole-4-carboxamide (1 microg/ml, moderate activity); (R,E)-N-hydroxy-2-(3-(trifluoromethyl)styryl)-4,5-dihydrooxazole-4-carboxamide (1 microg/ml, moderate activity); (R,E)-N-hydroxy-2-(4-nitrostyryl)-4,5-dihydrooxazole-4-carboxamide (1 microg/ml, moderate activity); (R,E)-N-hydroxy-2-styryl-4,5-dihydrooxazole-4-carboxamide (1 microg/ml, moderate activity)
IC50: 0.000097 mM for (R)-2-(3,4-dimethoxy-5-propylphenyl)-N-hydroxy-4,5-dihydrooxazole-4-carboxamide; 0.00033 mM for (R)-2-(3,5-difluoro-4-methoxyphenyl)-N-hydroxy-4,5-dihydrooxazole-4-carboxamide; 0.00075 mM for (R)-2-(4-(hexyloxy)phenyl)-N-hydroxy-4,5-dihydrooxazole-4-carboxamide; 0.0016 mM for (R)-N-hydroxy-2-(2,3,5-trifluoro-4-methoxyphenyl)-4,5-dihydrooxazole-4-carboxamide; 0.0068 mM for (R)-2-(3,5-difluorophenyl)-N-hydroxy-4,5-dihydrooxazole-4-carboxamide
Variants: G17S (hypersensitive strain with point mutation in LpxC)
pH optimum: 7.4 (assay at)
Temperature optimum: 30 °C (assay at)

Hyland, S.A.; Eveland, S.S.; Anderson, M.S. Cloning, expression, and purification of UDP-3-O-acyl-GlcNAc deacetylase from Pseudomonas aeruginosa: a metalloamidase of the lipid A biosynthesis pathway (1997), J. Bacteriol., 179, 2029-2037.
Organisms: Escherichia coli, Pseudomonas aeruginosa
Natural substrates and products: UDP-3-O-((R)-3-hydroxymyristoyl)-N-acetylglucosamine + H2O -> UDP-3-O-((R)-3-hydroxymyristoyl)-D-glucosamine + acetate (a committed step of lipopolysaccharide biosynthesis) [Pseudomonas aeruginosa]; UDP-3-O-((R)-3-hydroxymyristoyl)-N-acetylglucosamine + H2O -> UDP-3-O-((R)-3-hydroxymyristoyl)-D-glucosamine + acetate (committed step of lipopolysaccharide biosynthesis) [Escherichia coli]
Substrates and products: UDP-3-O-((R)-3-hydroxymyristoyl)-N-acetylglucosamine + H2O -> UDP-3-O-((R)-3-hydroxymyristoyl)-D-glucosamine + acetate [Escherichia coli, Pseudomonas aeruginosa]
Metals and ions: metalloenzyme [Pseudomonas aeruginosa]
Inhibitors (-): EDTA (0.002 mM, complete inactivation, reactivated by the addition of excess heavy metal) [Pseudomonas aeruginosa]
Specific activity: 1.33 µmol/min/mg [Pseudomonas aeruginosa]
Subunits: x * 33435, calculated from sequence [Pseudomonas aeruginosa]; x * 38600, SDS-PAGE [Pseudomonas aeruginosa]
Molecular weight: 33435 Da (x * 33435, calculated from sequence) [Pseudomonas aeruginosa]; 38600 Da (x * 38600, SDS-PAGE) [Pseudomonas aeruginosa]
pH optimum: 6 [Escherichia coli]; 8.5 [Pseudomonas aeruginosa]
pH range: 5-7 (pH 5.0: about 45% of maximal activity, pH 7.0: about 60% of maximal activity) [Escherichia coli]; 7-9 (pH 7.0: about 55% of maximal activity, pH 9.0: about 75% of maximal activity) [Pseudomonas aeruginosa]
Temperature optimum: 30 °C (assay at) [Pseudomonas aeruginosa]
Cloning: subcloned the Pseudomonas aeruginosa lpxC gene into the T7-based expression vector pET11a [Pseudomonas aeruginosa]

Enzyme: EC 3.5.1.108: UDP-3-O-acyl-N-acetylglucosamine deacetylase.
Hernick 2006a, Names used: UDP-3-O-(R-3-hydroxymyristoyl)-N-acetylglucosamine deacetylase
Hernick 2006b, Names used: LpxC; UDP-3-O-(R-3-hydroxymyristoyl)-N-acetylglucosamine deacetylase
Gennadios 2006, Protein: lpxC (O67648)
Gennadios 2006, Names used: LpxC
Barb 2009, Names used: LpxC [Escherichia coli, Helicobacter pylori, Rhizobium leguminosarum]; UDP-3-O-(R-3-hydroxyacyl)-N-acetylglucosamine deacetylase [Escherichia coli, Helicobacter pylori, Rhizobium leguminosarum]
Kadam 2006, Names used: deacetylase LpxC; LpxC; UDP-3-O-[R-3-hydroxymyristoyl]-GlcNAc deacetylase
Kadam 2007a, Names used: deacetylase LpxC
Shin 2007, Protein: lpxC (O67648)
Shin 2007, Names used: LpxC; uridine diphosphate-(3-O-(R-3-hydroxymyristoyl))-N-acetylglucosamine deacetylase; zinc deacetylase LpxC
Kadam 2008, Names used: deacetylase LpxC; LpxC; UDP-3-O-[R-3-hydroxymyristoyl]-GlcNAc deacetylase; UDP-3-O-[R-3-hydroxymyristoyl]-GlcNAc deacetylase enzyme
Pirrung 2003, Protein: wild-type and LpxC inhibitor-sensitive strain
Pirrung 2003, Names used: deacetylase; LpxC
Hyland 1997, Protein: lpxC (P47205) [Pseudomonas aeruginosa]
Hyland 1997, Names used: LpxC protein [Pseudomonas aeruginosa]; UDP-3-O-acyl-GlcNAc deacetylase [Escherichia coli, Pseudomonas aeruginosa]